Pathway: pentose phosphate pathway
Organism: Bordetella bronchiseptica (strain ATCC BAA-588 / NCTC 13252 / RB50) (Alcaligenes bronchisepticus)

Class: Carbohydrate degradation

Sub-pathway: D-ribose 5-phosphate from D-ribulose 5-phosphate (non-oxidative stage)
Step 1 of 1: Ribose-5-phosphate isomerase A, gene rpiA (BB3408), UniProt Q7WH03, EC 5.3.1.6
  aldehydo-D-ribose 5-phosphate = D-ribulose 5-phosphate [RHEA:14657]
  Evidence for the pathway: by sequence model

Sub-pathway: D-glyceraldehyde 3-phosphate and beta-D-fructose 6-phosphate from D-ribose 5-phosphate and D-xylulose 5-phosphate (non-oxidative stage)
Step 2 of 3: Transaldolase, gene tal (BB1445), UniProt Q7WME6, EC 2.2.1.2
  D-sedoheptulose 7-phosphate + D-glyceraldehyde 3-phosphate = D-erythrose 4-phosphate + beta-D-fructose 6-phosphate [RHEA:17053]
  Location: Cytoplasm
  Evidence for the pathway: by sequence model
